# Ilk (integrin linked kinase)

Organism: Mus musculus
Source: PhosphoSitePlus kinase-substrate dataset
Notation: residue and position, then seven residues on each side, with modifiable residues in lower case

Substrates (2):
- Akt1 (Akt serine/threonine kinase 1): S473 RPHFPQFsysAsGtA in Pkinase_C (in vivo, human kinase)
- Ilk (integrin linked kinase): S343 SMADVKFsFQCPGRM in PK_Tyr_Ser-Thr (in vivo)
